WWTR1 (WW domain containing transcription regulator 1)
Signalling relations curated in SPIKE. Organism: Homo sapiens.

Interacts with: MED15 [PMID 18568018]; TEAD3 (IP) [PMID 16189514]; TEAD4 (IP) [PMID 16189514]; YWHAZ (Y2H) [PMID 20936779]; YWHAE (IP) [PMID 16189514]; YWHAG (Y2H) [PMID 20936779]